MNXR116373: RXN-10438.c

Reaction: diphosphate (MNXM11) + (-)jasmonic acid L-phenylalanine (MNXM13450) + AMP (MNXM728294) = ATP (MNXM3) + jasmonate (MNXM733252) + L-phenylalanine (MNXM741664)
Mass and charge balanced.
Compounds:
- diphosphate (MNXM11; chebi:33019), HO7P2, charge -3, SMILES [H]OP(=O)([O-])OP(=O)([O-])[O-]
- (-)jasmonic acid L-phenylalanine (MNXM13450; chebi:137130), C21H27NO4, charge 0, SMILES CC/C=C\C[C@H]1C(=O)CC[C@@H]1CC(=O)N[C@@H](CC1=CC=CC=C1)C(=O)O
- AMP (MNXM728294; chebi:456215), C10H12N5O7P, charge -2, SMILES NC1=NC=NC2=C1N=CN2[C@@H]1O[C@H](COP(=O)([O-])[O-])[C@@H](O)[C@H]1O
- ATP (MNXM3; chebi:30616), C10H12N5O13P3, charge -4, SMILES NC1=NC=NC2=C1N=CN2[C@@H]1O[C@H](COP(=O)([O-])OP(=O)([O-])OP(=O)([O-])[O-])[C@@H](O)[C@H]1O
- jasmonate (MNXM733252; chebi:58431), C12H17O3, charge -1, SMILES CC/C=C\C[C@H]1C(=O)CC[C@@H]1CC(=O)[O-]
- L-phenylalanine (MNXM741664; chebi:58095), C9H11NO2, charge 0, SMILES [NH3+][C@@H](CC1=CC=CC=C1)C(=O)[O-]
EC numbers: 6.3.-.-; 6.3.2.52 (jasmonoyl--L-amino acid ligase); 6.3.2.z

The same reaction in each source database:
- MetaCyc RXN-10438: (-)-jasmonate + L-phenylalanine + ATP => H+ + (-)-jasmonoyl-L-phenylalanine + AMP + diphosphate
- ModelSEED rxn20913 (RXN-10438.c): ATP + L-Phenylalanine + Jasmonate = PPi + AMP + 2 H+ + (-) jasmonic acid L-phenylalanine
